Novobiocin biosynthesis in Zymomonas mobilis
Subsystem of Zymomonas mobilis ZM4 (BioModels BIOMD0000001088), a genome-scale metabolic model of Zymomonas mobilis. It holds 2 reactions and 3 genes.
The model assigns no subsystems; reactions are grouped by the KEGG pathway of their KEGG reaction, so a group may be only a fragment of its pathway.

- 2-Oxoglutarate; Oxoglutaric acid; 2-Ketoglutaric acid; alpha-Ketoglutaric acid + L-Tyrosine; (S)-3-(p-Hydroxyphenyl)alanine; (S)-2-Amino-3-(p-hydroxyphenyl)propionic acid; Tyrosine <-> L-Glutamate; L-Glutamic acid; L-Glutaminic acid; Glutamate + 3-(4-Hydroxyphenyl)pyruvate; 4-Hydroxyphenylpyruvate; p-Hydroxyphenylpyruvic acid in the cytoplasm. aspartate aminotransferase  or aromatic-amino-acid transaminase (EC 2.6.1.1, 2.6.1.57), encoded by Q5NQN8 [ZMO0342] or Q5NNZ9 [ZMO0937].
- NAD+; NAD; Nicotinamide adenine dinucleotide; DPN; Diphosphopyridine nucleotide; Nadide; beta-NAD+ + Prephenate; Prephenic acid -> NADH; DPNH; Reduced nicotinamide adenine dinucleotide + CO2; Carbon dioxide + 3-(4-Hydroxyphenyl)pyruvate; 4-Hydroxyphenylpyruvate; p-Hydroxyphenylpyruvic acid in the cytoplasm. prephenate dehydrogenase (EC 1.3.1.12), encoded by Q04983 [ZMO0420].